Vesicle-mediated transport

Organism: Homo sapiens
Source: Reactome R-HSA-5653656

Contains the pathways:
- Binding and Uptake of Ligands by Scavenger Receptors
- Membrane Trafficking

The transit of proteins and other cargo through the cell requires a cellular transport process in which transported substances are moved in membrane-bounded vesicles. Transported substances are enclosed in the vesicle lumen or located in the vesicle membrane. The transport process begins with the formation of the vesicle itself, often triggered by the interaction of the cargo with the vesicle formation machinery. Vesicular transport pathways can include vesicle formation, coating, budding, uncoating and target membrane fusion depending upon the function of the pathway described. Vesicle-mediated transport occurs from within cell via ER and Golgi transport, as well as functioning in the endocytosis of material taken into the cell via scavenger receptors.

Participating genes (sub-pathways included) (730): AAK1, ACBD3, ACTR10, ACTR1A, ACTR2, ACTR3, ADRB2, AGFG1, AGPAT3, AGTR1, AKT1, AKT2, AKT3, ALB, ALPP, ALS2, ALS2CL, AMBP, AMPH, ANK1, ANK2, ANK3, ANKRD27, ANKRD28, AP1B1, AP1G1, AP1G2, AP1M1, AP1M2, AP1S1, AP1S2, AP1S3, AP2A1, AP2A2, AP2B1, AP2M1, AP2S1, AP3B1, AP3S1, AP4B1, AP4E1, AP4M1, AP4S1, APOA1, APOB, APOE, APOL1, APP, ARCN1, AREG, ARF1, ARF3, ARF4, ARF5, ARF6, ARFGAP1, ARFGAP2, ARFGAP3, ARFIP2, ARFRP1, ARL1, ARPC1A, ARPC2, ARPC3, ARPC4, ARPC5, ARRB1, ARRB2, ASPSCR1, AVP, AVPR2, BET1, BET1L, BICD1, BICD2, BIN1, BLOC1S1, BLOC1S3, BLOC1S4, BLOC1S6, BNIP1, BTC, C2CD5, CALM1, CALR, CAPZA1, CAPZA2, CAPZA3, CAPZB, CBL, CCZ1, CCZ1B, CD163, CD36, CD3D, CD3G, CD4, CD55, CD59, CD5L, CENPE, CFTR, CHM, CHML, CHMP2A, CHMP2B, CHMP3, CHMP4A, CHMP4B, CHMP4C, CHMP5, CHMP6, CHMP7, CHRM2, CLINT1, CLTA, CLTB, CLTC, CLTCL1, CLVS1, CLVS2, CNIH1, CNIH2, CNIH3, COG1, COG2, COG3, COG4, COG5, COG6, COG7, COG8, COL1A1, COL1A2, COL3A1, COL4A1, COL4A2, COL7A1, COLEC11, COLEC12, COPA, COPB1, COPB2, COPE, COPG1, COPG2, COPS2, COPS3, COPS4, COPS5, COPS6, COPS7A, COPS7B, COPS8, COPZ1, COPZ2, CPD, CSNK1D, CTSC, CTSZ, CTTN, CUX1, CYTH1, CYTH2, CYTH3, CYTH4, DAB2, DCTN1, DCTN2, DCTN3, DCTN4, DCTN5, DCTN6, DENND1A, DENND1B, DENND1C, DENND2A, DENND2B, DENND2C, DENND2D, DENND3, DENND4A, DENND4B, DENND4C, DENND5A, DENND5B, DENND6A, DENND6B, DNAJC6, DNASE2, DNM1, DNM2, DNM3, DTNBP1, DVL2, DYNC1H1, DYNC1I1, DYNC1I2, DYNC1LI1, DYNC1LI2, DYNLL1, DYNLL2, EGF, EGFR, EPGN, EPN1, EPN2, EPS15, EPS15L1, EREG, EXOC1, EXOC2, EXOC3, EXOC4, EXOC5, EXOC6, EXOC7, EXOC8, F5, F8, FCHO1, FCHO2, FNBP1, FNBP1L, FOLR1, FTH1, FTL, FZD4, GABARAP, GABARAPL2, GAK, GALNT1, GALNT2, GAPVD1, GBF1, GCC1, GCC2, GDI1, GDI2, GGA1, GGA2, GGA3, GJA1, GJA10, GJA3, GJA4, GJA5, GJA8, GJA9, GJB1, GJB2, GJB3, GJB4, GJB5, GJB6, GJB7, GJC1, GJC2, GJD2, GJD3, GJD4, GNS, GOLGA1, GOLGA2, GOLGA4, GOLGA5, GOLGB1, GOLIM4, GORASP1, GOSR1, GOSR2, GPS1, GRB2, GRIA1, GRK2, GRK3, HBA1, HBB, HBEGF, HGS, HIP1, HIP1R, HMGB1, HP, HPR, HPS1, HPS4, HPX, HSP90AA1, HSP90B1, HSPA8, HSPH1, HYOU1, IGF2R, IGHA1, IGHA2, IGHV, IGHV1-2, IGHV1-46, IGHV1-69, IGHV2-5, IGHV2-70, IGHV3-11, IGHV3-13, IGHV3-23, IGHV3-30, IGHV3-33, IGHV3-48, IGHV3-53, IGHV3-7, IGHV3-9, IGHV4-34, IGHV4-39, IGHV4-59, IGHV7-81, IGKC, IGKV1-12, IGKV1-16, IGKV1-17, IGKV1-5, IGKV1D-12, IGKV1D-16, IGKV1D-33, IGKV1D-39, IGKV2-29, IGKV2-30, IGKV2D-28, IGKV2D-30, IGKV2D-40, IGKV3-11, IGKV3-15, IGKV3-20, IGKV3D-20, IGKV4-1, IGKV5-2, IGLC1, IGLC2, IGLC3, IGLC6, IGLC7, IGLV, IGLV1-36, IGLV1-40, IGLV1-44, IGLV1-47, IGLV1-51, IGLV10-54, IGLV11-55, IGLV2-11, IGLV2-14, IGLV2-18, IGLV2-23, IGLV2-33, IGLV2-8, IGLV3-1, IGLV3-12, IGLV3-16, IGLV3-19, IGLV3-21, IGLV3-22, IGLV3-25, IGLV3-27, IGLV4-3, IGLV4-60, IGLV4-69, IGLV5-37, IGLV5-45, IGLV6-57, IGLV7-43, IGLV7-46, IGLV8-61, IL7R, INS, ITSN1, ITSN2, JCHAIN, KDELR1, KDELR2, KDELR3, KIAA0319, KIF11, KIF12, KIF13B, KIF15, KIF16B, KIF18A, KIF18B, KIF19, KIF1A, KIF1B, KIF1C, KIF20A, KIF20B, KIF21A, KIF21B, KIF22, KIF23, KIF25, KIF26A, KIF26B, KIF27, KIF28P, KIF2A, KIF2B, KIF2C, KIF3A, KIF3B, KIF3C, KIF4A, KIF4B, KIF5A, KIF5B, KIF5C, KIF6, KIF9, KIFAP3, KIFC1, KIFC2, KLC1, KLC2, KLC3, KLC4, LDLR, LDLRAP1, LMAN1, LMAN1L, LMAN2, LMAN2L, LNPEP, LRP1, LRP2, M6PR, MADD, MAN1A1, MAN1A2, MAN1C1, MAN2A1, MAN2A2, MAP1LC3B, MARCO, MASP1, MCFD2, MIA2, MIA3, MON1A, MON1B, MSR1, MVB12A, MVB12B, MYH9, MYO1C, MYO5A, MYO6, NAA30, NAA35, NAA38, NAPA, NAPB, NAPG, NBAS, NECAP1, NECAP2, NEDD8, NSF, OCRL, OPTN, PACSIN1, PACSIN2, PACSIN3, PAFAH1B1, PAFAH1B2, PAFAH1B3, PICALM, PIK3C2A, PIP5K1C, PLA2G4A, PLA2G6, PLIN3, PPP6C, PPP6R1, PPP6R3, PRDX1, PREB, PRKAA2, PRKAB1, PRKAB2, PRKAG1, PRKAG2, PRKAG3, PUM1, RAB10, RAB11A, RAB11B, RAB12, RAB13, RAB14, RAB18, RAB1A, RAB1B, RAB21, RAB27A, RAB27B, RAB30, RAB31, RAB32, RAB33A, RAB33B, RAB35, RAB36, RAB38, RAB39A, RAB39B, RAB3A, RAB3GAP1, RAB3GAP2, RAB3IL1, RAB3IP, RAB41, RAB43, RAB4A, RAB5A, RAB5B, RAB5C, RAB6A, RAB6B, RAB7A, RAB7B, RAB8A, RAB8B, RAB9A, RAB9B, RABEP1, RABEPK, RABGAP1, RABGEF1, RAC1, RACGAP1, RALA, RALGAPA2, RALGAPB, REPS1, REPS2, RGP1, RHOBTB3, RHOQ, RIC1, RIN1, RIN2, RIN3, RINL, RINT1, RPS27A, S100A9, SAA1, SAR1B, SBF1, SBF2, SCARA5, SCARB1, SCARB2, SCARF1, SCFD1, SCGB3A2, SCOC, SEC13, SEC16A, SEC16B, SEC22A, SEC22B, SEC22C, SEC23A, SEC23IP, SEC24A, SEC24B, SEC24C, SEC24D, SEC31A, SEC31B, SERPINA1, SFN, SGIP1, SH3D19, SH3GL1, SH3GL2, SH3GL3, SH3KBP1, SLC18A3, SLC2A4, SLC2A8, SNAP23, SNAP29, SNAP91, SNAPIN, SNF8, SNX18, SNX2, SNX5, SNX9, SORT1, SPARC, SPTA1, SPTAN1, SPTB, SPTBN1, SPTBN2, SPTBN4, SPTBN5, SRC, SSC5D, STAB1, STAB2, STAM, STAM2, STON1, STON2, STX10, STX16, STX17, STX18, STX4, STX5, STX6, STXBP3, SURF4, SYNJ1, SYNJ2, SYS1, SYT1, SYT11, SYT2, SYT8, SYT9, SYTL1, TACR1, TBC1D1, TBC1D10A, TBC1D10B, TBC1D10C, TBC1D13, TBC1D14, TBC1D15, TBC1D16, TBC1D17, TBC1D2, TBC1D20, TBC1D24, TBC1D25, TBC1D3, TBC1D4, TBC1D7, TBC1D8B, TF, TFG, TFRC, TGFA, TGOLN2, TJP1, TMED10, TMED2, TMED3, TMED7, TMED9, TMEM115, TMF1, TOR1A, TOR1B, TPD52, TPD52L1, TRAPPC1, TRAPPC10, TRAPPC11, TRAPPC12, TRAPPC13, TRAPPC2, TRAPPC2L, TRAPPC3, TRAPPC4, TRAPPC5, TRAPPC6A, TRAPPC6B, TRAPPC8, TRAPPC9, TRIP10, TRIP11, TSC1, TSC2, TSG101, TXNDC5, UBA52, UBAP1, UBB, UBC, UBQLN1, UBQLN2, ULK1, USE1, USO1, USP6NL, VAMP2, VAMP3, VAMP4, VAMP7, VAMP8, VPS25, VPS28, VPS36, VPS37A, VPS37B, VPS37C, VPS37D, VPS45, VPS4A, VPS4B, VPS51, VPS52, VPS53, VPS54, VTA1, VTI1A, WASL, WNT5A, YIPF6, YKT6, YWHAB, YWHAE, YWHAG, YWHAH, YWHAQ, YWHAZ, ZW10
Neisseria gonorrhoeae genes: porB
Severe acute respiratory syndrome coronavirus 2 genes: E
Hepatitis C virus (isolate H77) genes: POLG